SLC50A1
Organism: Homo sapiens
Identifier: Q9BRV3
Protein name: Sugar transporter SWEET1

Regulation collected from pathway and interaction resources:
1. HIF1A (Hypoxia-inducible factor 1-alpha) regulates transcription of SLC50A1 [HTRIdb; PMID 19828020]

Intercellular roles and location: intracellular, plasma membrane, receptor, transmembrane